Amino-acid metabolism in Bacillus subtilis (strain 168)

Class: Amino-acid metabolism

Member: N-acetyl-S-hydroxy-L-cysteine reductase, gene cmoI (BSU29320), UniProt O34639, EC 1.8.4.-
  N-acetyl-S-hydroxy-L-cysteine + AH2 => N-acetyl-L-cysteine + A + H2O [RHEA:75531] PMID:35584544
  Evidence for the pathway: curator inference (PMID:35584544)
Member: N-acetyl-S-alkylcysteine sulfoxide monooxygenase, gene cmoJ (BSU29310), UniProt O34974, EC 1.14.14.-
  (R)-N-acetyl-S-benzyl-L-cysteine sulfoxide + FMNH2 + O2 => N-acetyl-S-hydroxy-L-cysteine + benzaldehyde + FMN + H2O + H(+) [RHEA:75527] PMID:35584544
  Function: Involved in a cysteine salvage pathway from S-alkylcysteine. Catalyzes the C-S bond cleavage in N-acetyl-S-benzyl-L-cysteine sulfoxide leading to N-acetyl-S-hydroxy-L-cysteine and benzaldehyde. This pathway is likely important in the catabolism of alkylated cysteine generated by proteolysis of alkylated glutathione formed in the detoxification of a wide range of electrophiles. Has much less efficient activity with N-acetyl-S-methyl-L-cysteine sulfoxide as substrate. Cannot use S-alkylated L-cysteine sulfones and ketone analogs as substrates, demonstrating that the sulfoxide is required for activity.
  Evidence for the pathway: curator inference (PMID:35584544)
Member: N-acetyl-S-alkylcysteine monooxygenase, gene cmoO (BSU29330), UniProt O34846, EC 1.14.14.-
  N-acetyl-S-benzyl-L-cysteine + FMNH2 + O2 => (R)-N-acetyl-S-benzyl-L-cysteine sulfoxide + FMN + H2O + H(+) [RHEA:75519] PMID:35584544
  N-acetyl-S-methyl-L-cysteine + FMNH2 + O2 => (R)-N-acetyl-S-methyl-L-cysteine sulfoxide + FMN + H2O + H(+) [RHEA:75535] PMID:35584544
  Function: Involved in a cysteine salvage pathway from S-alkylcysteine. Catalyzes the oxidation of N-acetyl-S-benzyl-L-cysteine and N-acetyl-S-methyl-L-cysteine to (R)-N-acetyl-S-benzyl-L-cysteine sulfoxide and (R)-N-acetyl-S-methyl-L-cysteine sulfoxide, respectively. This pathway is likely important in the catabolism of alkylated cysteine generated by proteolysis of alkylated glutathione formed in the detoxification of a wide range of electrophiles.
  Evidence for the pathway: curator inference (PMID:35584544)
Member: S-alkylcysteine N-acetyltransferase, gene snaA (BSU29390), UniProt O34350, EC 2.3.1.80
  an S-substituted L-cysteine + acetyl-CoA => an N-acetyl-L-cysteine-S-conjugate + CoA + H(+) [RHEA:19213] PMID:35584544
  S-benzyl-L-cysteine + acetyl-CoA => N-acetyl-S-benzyl-L-cysteine + CoA + H(+) [RHEA:75511] PMID:35584544
  S-methyl-L-cysteine + acetyl-CoA => N-acetyl-S-methyl-L-cysteine + CoA + H(+) [RHEA:75523] PMID:35584544
  Function: Involved in a cysteine salvage pathway from S-alkylcysteine. Catalyzes the first step in this pathway, i.e. the amine acetylation of an S-alkylcysteine with a preference for S-benzyl-L-cysteine over S-methyl-L-cysteine. This pathway is likely important in the catabolism of alkylated cysteine generated by proteolysis of alkylated glutathione formed in the detoxification of a wide range of electrophiles.
  Evidence for the pathway: curator inference (PMID:35584544)
Member: N-acetyl-L-cysteine deacetylase, gene sndA (BSU29290), UniProt O34980, EC 3.5.1.-
  N-acetyl-L-cysteine + H2O => L-cysteine + acetate [RHEA:75515] PMID:35584544
  Cofactors: Zn(2+), Co(2+)
  Evidence for the pathway: curator inference (PMID:35584544)
